L-histidine degradation into L-glutamate in Cupriavidus metallidurans (strain ATCC 43123 / DSM 2839 / NBRC 102507 / CH34) (Ralstonia metallidurans)

Class: Amino-acid degradation

Sub-pathway: N-formimidoyl-L-glutamate from L-histidine
Step 3 of 3: Imidazolonepropionase, gene hutI (Rmet_2852), UniProt Q1LJF1, EC 3.5.2.7
  4-imidazolone-5-propanoate + H2O = N-formimidoyl-L-glutamate [RHEA:23660]
  Cofactors: Zn(2+), Fe(3+)
  Location: Cytoplasm
  Evidence for the pathway: by sequence model
